Regulon: LtbR regulon
Organism: Rhodococcus sp. RHA1
Source: RegPrecise 3
Regulator type: Transcription factor
Regulation mode: repressor
Size: 3 genes in 2 operons
Method: comparative genomics reconstruction; positions are relative to the first gene's start codon
Biological process: Leucine biosynthesis
Regulator family: IclR
Regulator locus tag: RHA1_ro06498
Regulog: LtbR - Nocardiaceae

Regulated operons:
- ltbR. Site: TATGCGAGAAAGTGGTATC at -24 (score 5.7). Genes: ltbR (RHA1_ro06498): Leucine and tryptophan biosynthesis transcriptional regulator LtbR, IclR family.
- leuC-leuD. Site: GATACCACTTTCTCGCATA at -52 (score 5.7). Genes: leuC (RHA1_ro06499): 3-isopropylmalate dehydratase large subunit (EC 4.2.1.33); leuD (RHA1_ro06500): 3-isopropylmalate dehydratase small subunit (EC 4.2.1.33).
